Ortholog: GREB1-like protein
KEGG ortholog K27478
Symbol: GREB1L

Diseases
  Deafness, autosomal dominant (H00604)
  Renal hypodysplasia and aplasia (H00822)

Functional classification
  KEGG Orthology (KO) > Not Included in Pathway or Brite > Unclassified: signaling and cellular processes > Signaling proteins

Genes in model organisms
  Homo sapiens (human): GREB1L
  Mus musculus (house mouse): Greb1l
  Rattus norvegicus (rat): Greb1l
  Danio rerio (zebrafish): greb1l

References
  Brophy PD et al. A Gene Implicated in Activation of Retinoic Acid Receptor Targets Is a Novel Renal Agenesis Gene in Humans. Genetics 207:215-228 (2017) doi:10.1534/genetics.117.1125
